Curated chemical-gene interactions, Comparative Toxicogenomics Database
Organism: Mus musculus

Effects on cell and tissue processes:
- [Arsenic affects peptide metabolic process] which results in increased abundance of the compound analog, in Serum (PMID 37888683)
- GW 4064 inhibits the reaction [[Arsenic affects peptide metabolic process] which results in increased abundance of the compound analog], in Serum (PMID 37888683)

Compound: leucylleucine (MeSH C038361)
